Automatic matches of the figure's words to Homo sapiens gene names (unchecked): GNAL, GSS, GNAS, MAML2, ABCC8, MAML1

Caption: Gene expression profiles of glucosinolate (GS) and camalexin biosynthesis, as well as modification pathways, in response to Agrobacterium infection. Indole glucosinolate (iGS) and camalexin (a) and aliphatic glucosinolate (aGS) (b) pathways. The orange squares mark iGSs (a) and aGSs (b). Four squares next to the aGS pathway present the fold changes of key genes in shoots (top) and roots (bottom) at 2 h post‐infection (hpi) (left) and 24 hpi (right). The fold changes are shown in red for up‐regulation and green for down‐regulation as log2 values and Benjamini–Hochberg test correction [false discovery rate (FDR), P < 0.05]. The expression levels and P values of all the genes are also shown in Datasheet S2.
Paper: Differential roles of glucosinolates and camalexin at different stages of Agrobacterium‐mediated transformation. Po‐Yuan Shih, et al. Mol Plant Pathol. 2018 Aug;19(8):1956-1970. PMC6638096, F2
Pathway figure: Gene expression profiles of glucosinolate (GS) and camalexin biosynthesis, as well as modification pathways, in response to Agrobacterium infection
